Organism: Homo sapiens

Receptors in cell-cell communication lists:
1. CATSPER1+CATSPERB: listed by OmniPath ligrecextra
2. CATSPER1+CATSPERD: listed by OmniPath ligrecextra
3. CATSPER2+CATSPERB: listed by OmniPath ligrecextra
4. CATSPER2+CATSPERD: listed by OmniPath ligrecextra
5. CATSPER3+CATSPERB: listed by OmniPath ligrecextra
6. CATSPER3+CATSPERD: listed by OmniPath ligrecextra
7. CATSPER4+CATSPERB: listed by OmniPath ligrecextra
8. CATSPER4+CATSPERD: listed by OmniPath ligrecextra
9. NR3C1 (Glucocorticoid receptor): listed by Pavlicev 2017
10. PAQR3 (Progestin and adipoQ receptor family member 3): listed by Pavlicev 2017
11. PAQR4 (Progestin and adipoQ receptor family member 4): listed by Pavlicev 2017
12. PAQR5 (Membrane progestin receptor gamma): listed by Pavlicev 2017
13. PAQR6 (Membrane progestin receptor delta): listed by Pavlicev 2017
14. PAQR7 (Membrane progestin receptor alpha): listed by Pavlicev 2017
15. PAQR8 (Membrane progestin receptor beta): listed by Pavlicev 2017
16. PAQR9 (Membrane progestin receptor epsilon): listed by Pavlicev 2017
17. PGR (Progesterone receptor): listed by Pavlicev 2017

Ligand: HSD3B1
Protein name: 3 beta-hydroxysteroid dehydrogenase/Delta 5-->4-isomerase type 1